CPD-8202 (cpd25089) in ModelSEED biochemistry

formula C14H24NO11R2, charge 1; SMILES *[NH2+][C@@H](CO[C@@H]1OC[C@@H](O[C@@H]2O[C@H](CO)[C@H](O)[C@H](O)[C@H]2O)[C@H](O)[C@H]1O)C(*)=O

Synonyms: 4-beta-D-galactosyl-O-beta-D-xylosyl-[core protein]; 4-beta-D-galactosyl-O-beta-D-xylosyl-[protein]; O(3)-(4-beta-D-galactosyl-beta-D-xylosyl)-L-serine residue; a 3-O-[beta-D-galactosyl-(1->4)-beta-D-xylosyl]-L-seryl-[protein]; beta-D-galactosyl-(1->4)-beta-D-xylosyl-[core protein]; beta-D-galactosyl-(1->4)-beta-D-xylosyl-[proteoglycan]

MetaCyc CPD-8202; ChEBI 132088

Formed in:
- UDP-galactose + Core-Protein-L-Ser-Xyl <=> UDP + H+ + CPD-8202 (rxn17511, EC 2.4.1.133)
- Core-Protein-L-Ser-Xyl + UDP-D-galactopyranose <=> UDP + H+ + CPD-8202 (rxn42169, EC 2.4.1.133)
Consumed in:
- UDP-galactose + CPD-8202 <=> UDP + H+ + Gal-Gal-Xyl-Proteins (rxn17513, EC 2.4.1.134)
- CPD-8202 + UDP-D-galactopyranose <=> UDP + H+ + Gal-Gal-Xyl-Proteins (rxn46985, EC 2.4.1.134)